Organism: Saccharomyces cerevisiae S288C
Source: Saccharomyces Genome Database

Targets (105):
- YBL044W, uncharacterized protein: chromatin immunoprecipitation-chip, cellular response to heat
- OLA1 (YBR025C), Obg-like ATPase: chromatin immunoprecipitation-chip, cellular response to heat
- HSP26 (YBR072W), chaperone protein HSP26: chromatin immunoprecipitation-chip, cellular response to heat
- UBC4 (YBR082C), E2 ubiquitin-conjugating protein UBC4: chromatin immunoprecipitation-chip, cellular response to heat
- YBR085C-A, uncharacterized protein: chromatin immunoprecipitation-chip, cellular response to heat
- FES1 (YBR101C), Hsp70 nucleotide exchange factor FES1: chromatin immunoprecipitation-chip, cellular response to heat
- SND3 (YBR106W), Snd3p: chromatin immunoprecipitation-chip, cellular response to heat
- TPS1 (YBR126C), alpha,alpha-trehalose-phosphate synthase (UDP-forming) TPS1: chromatin immunoprecipitation-chip, cellular response to heat
- CSH1 (YBR161W), mannosylinositol phosphorylceramide synthase catalytic subunit CSH1: chromatin immunoprecipitation-chip, cellular response to heat
- YBR182C-A, uncharacterized protein: chromatin immunoprecipitation-chip, cellular response to heat
- GLK1 (YCL040W), glucokinase: chromatin immunoprecipitation-chip, cellular response to heat
- YCL042W, uncharacterized protein: chromatin immunoprecipitation-chip, cellular response to heat
- CHA1 (YCL064C), L-serine/L-threonine ammonia-lyase CHA1: chromatin immunoprecipitation-chip, cellular response to heat
- PGK1 (YCR012W), phosphoglycerate kinase: chromatin immunoprecipitation-chip, cellular response to heat
- OSH2 (YDL019C), oxysterol-binding protein related protein OSH2: chromatin immunoprecipitation-chip, cellular response to heat
- RPN4 (YDL020C), stress-regulated transcription factor RPN4: chromatin immunoprecipitation-chip, cellular response to heat
- YDL124W, aldo-keto reductase superfamily protein: chromatin immunoprecipitation-chip, cellular response to heat
- HNT1 (YDL125C), adenosine 5'-monophosphoramidase: chromatin immunoprecipitation-chip, cellular response to heat
- NTH1 (YDR001C), alpha,alpha-trehalase NTH1: chromatin immunoprecipitation-chip, cellular response to heat
- YRB1 (YDR002W), Ran GTPase-binding protein YRB1: chromatin immunoprecipitation-chip, cellular response to heat
- NRG1 (YDR043C), transcriptional regulator NRG1: chromatin immunoprecipitation-chip, cellular response to heat
- HEM13 (YDR044W), coproporphyrinogen oxidase: chromatin immunoprecipitation-chip, cellular response to heat
- SED1 (YDR077W), Sed1p: chromatin immunoprecipitation-chip, cellular response to heat
- HSP42 (YDR171W), heat shock protein HSP42: chromatin immunoprecipitation-chip, cellular response to heat
- YDR246W-A, uncharacterized protein: chromatin immunoprecipitation-chip, cellular response to heat
- HSP78 (YDR258C), chaperone ATPase HSP78: chromatin immunoprecipitation-chip, cellular response to heat
- PMP2 (YEL017C-A), proteolipid ATPase: chromatin immunoprecipitation-chip, cellular response to heat
- YER053C-A, uncharacterized protein: chromatin immunoprecipitation-chip, cellular response to heat
- VHR2 (YER064C), Vhr2p: chromatin immunoprecipitation-chip, cellular response to heat
- RGI1 (YER067W), Rgi1p: chromatin immunoprecipitation-chip, cellular response to heat
- HSP12 (YFL014W), lipid-binding protein HSP12: chromatin immunoprecipitation-chip, cellular response to heat
- MDJ1 (YFL016C), Mdj1p: chromatin immunoprecipitation-chip, cellular response to heat
- TIP20 (YGL145W), Tip20p: chromatin immunoprecipitation-chip, cellular response to heat
- STF2 (YGR008C), ATPase-stabilizing factor family protein: chromatin immunoprecipitation-chip, cellular response to heat
- MTL1 (YGR023W), Mtl1p: chromatin immunoprecipitation-chip, cellular response to heat
- BTN2 (YGR142W), Btn2p: chromatin immunoprecipitation-chip, cellular response to heat
- RTS3 (YGR161C), Rts3p: chromatin immunoprecipitation-chip, cellular response to heat
- YGR161W-C, uncharacterized protein: chromatin immunoprecipitation-chip, cellular response to heat
- YGR210C, uncharacterized protein: chromatin immunoprecipitation-chip, cellular response to heat
- ZPR1 (YGR211W), zinc finger-containing protein ZPR1: chromatin immunoprecipitation-chip, cellular response to heat
- AIM17 (YHL021C), Aim17p: chromatin immunoprecipitation-chip, cellular response to heat
- YHR022C-A, uncharacterized protein: chromatin immunoprecipitation-chip, cellular response to heat
- RTC3 (YHR087W), Rtc3p: chromatin immunoprecipitation-chip, cellular response to heat
- GRE3 (YHR104W), trifunctional aldehyde reductase/xylose reductase/glucose 1-dehydrogenase (NADP(+)): chromatin immunoprecipitation-chip, cellular response to heat
- YAP1801 (YHR161C), Yap1801p: chromatin immunoprecipitation-chip, cellular response to heat
- GPP1 (YIL053W), glycerol-1-phosphatase GPP1: chromatin immunoprecipitation-chip, cellular response to heat
- YIL055C, uncharacterized protein: chromatin immunoprecipitation-chip, cellular response to heat
- SGA1 (YIL099W), glucan 1,4-alpha-glucosidase: chromatin immunoprecipitation-chip, cellular response to heat
- PRM5 (YIL117C), pheromone-regulated protein PRM5: chromatin immunoprecipitation-chip, cellular response to heat
- RHO3 (YIL118W), Rho family GTPase RHO3: chromatin immunoprecipitation-chip, cellular response to heat
- YAP5 (YIR018W), Yap5p: chromatin immunoprecipitation-chip, cellular response to heat
- ARG3 (YJL088W), ornithine carbamoyltransferase: chromatin immunoprecipitation-chip, cellular response to heat
- DPI8 (YJL133C-A), Dpi8p: chromatin immunoprecipitation-chip, cellular response to heat
- ROQ1 (YJL144W), Roq1p: chromatin immunoprecipitation-chip, cellular response to heat
- POL31 (YJR006W), DNA-directed DNA polymerase delta subunit POL31: chromatin immunoprecipitation-chip, cellular response to heat
- RSF2 (YJR127C), Rsf2p: chromatin immunoprecipitation-chip, cellular response to heat
- CAP1 (YKL007W), Cap1p: chromatin immunoprecipitation-chip, cellular response to heat
- UGP1 (YKL035W), UTP glucose-1-phosphate uridylyltransferase: chromatin immunoprecipitation-chip, cellular response to heat
- AIM26 (YKL037W), Aim26p: chromatin immunoprecipitation-chip, cellular response to heat
- CWP1 (YKL096W), Cwp1p: chromatin immunoprecipitation-chip, cellular response to heat
- MCR1 (YKL150W), cytochrome-b5 reductase: chromatin immunoprecipitation-chip, cellular response to heat
- HSP104 (YLL026W), chaperone ATPase HSP104: chromatin immunoprecipitation-chip, cellular response to heat
- UBI4 (YLL039C), ubiquitin: chromatin immunoprecipitation-chip, cellular response to heat
- SHM2 (YLR058C), glycine hydroxymethyltransferase SHM2: chromatin immunoprecipitation-chip, cellular response to heat
- GAL2 (YLR081W), galactose permease GAL2: chromatin immunoprecipitation-chip, cellular response to heat
- YPS1 (YLR120C), aspartyl protease: chromatin immunoprecipitation-chip, cellular response to heat
- YLR152C, uncharacterized protein: chromatin immunoprecipitation-chip, cellular response to heat
- UPS2 (YLR168C), Ups2p: chromatin immunoprecipitation-chip, cellular response to heat
- CPR6 (YLR216C), peptidylprolyl isomerase CPR6: chromatin immunoprecipitation-chip, cellular response to heat
- MRPL15 (YLR312W-A), mitochondrial 54S ribosomal protein mL57 MRPL15: chromatin immunoprecipitation-chip, cellular response to heat
- TMA10 (YLR327C), Tma10p: chromatin immunoprecipitation-chip, cellular response to heat
- PSP2 (YML017W), Psp2p: chromatin immunoprecipitation-chip, cellular response to heat
- TSL1 (YML100W), trehalose 6-phosphate synthase/phosphatase complex subunit: chromatin immunoprecipitation-chip, cellular response to heat
- YML100W-A, uncharacterized protein: chromatin immunoprecipitation-chip, cellular response to heat
- CUE4 (YML101C), Cue4p: chromatin immunoprecipitation-chip, cellular response to heat
- EIS1 (YMR031C), Eis1p: chromatin immunoprecipitation-chip, cellular response to heat
- PGM2 (YMR105C), phosphoglucomutase PGM2: chromatin immunoprecipitation-chip, cellular response to heat
- YMR105W-A, uncharacterized protein: chromatin immunoprecipitation-chip, cellular response to heat
- NCW1 (YMR122W-A), Ncw1p: chromatin immunoprecipitation-chip, cellular response to heat
- HOR7 (YMR251W-A), Hor7p: chromatin immunoprecipitation-chip, cellular response to heat
- YMR265C, uncharacterized protein: chromatin immunoprecipitation-chip, cellular response to heat
- CAT8 (YMR280C), DNA-binding transcription factor CAT8: chromatin immunoprecipitation-chip, cellular response to heat
- LST8 (YNL006W), TOR complex subunit LST8: chromatin immunoprecipitation-chip, cellular response to heat
- APJ1 (YNL077W), Apj1p: chromatin immunoprecipitation-chip, cellular response to heat
- PLS1 (YNL097C-B), Pls1p: chromatin immunoprecipitation-chip, cellular response to heat
- RAS2 (YNL098C), Ras family GTPase RAS2: chromatin immunoprecipitation-chip, cellular response to heat
- ESBP6 (YNL125C), Esbp6p: chromatin immunoprecipitation-chip, cellular response to heat
- MPF1 (YNL144C), Mpf1p: chromatin immunoprecipitation-chip, cellular response to heat
- YNL193W, uncharacterized protein: chromatin immunoprecipitation-chip, cellular response to heat
- YNL194C, uncharacterized protein: chromatin immunoprecipitation-chip, cellular response to heat
- YNR014W, uncharacterized protein: chromatin immunoprecipitation-chip, cellular response to heat
- EGO4 (YNR034W-A), Ego4p: chromatin immunoprecipitation-chip, cellular response to heat
- RRT8 (YOL048C), Rrt8p: chromatin immunoprecipitation-chip, cellular response to heat
- STI1 (YOR027W), Hsp90 cochaperone STI1: chromatin immunoprecipitation-chip, cellular response to heat
- DCS2 (YOR173W), 5'-(N(7)-methyl 5'-triphosphoguanosine)-(mRNA) diphosphatase: chromatin immunoprecipitation-chip, cellular response to heat
- HRK1 (YOR267C), putative serine/threonine protein kinase HRK1: chromatin immunoprecipitation-chip, cellular response to heat
- CIP1 (YPL014W), Cip1p: chromatin immunoprecipitation-chip, cellular response to heat
- HST2 (YPL015C), histone deacetylase HST2: chromatin immunoprecipitation-chip, cellular response to heat
- YPL068C, uncharacterized protein: chromatin immunoprecipitation-chip, cellular response to heat
- SSE1 (YPL106C), adenyl-nucleotide exchange factor SSE1: chromatin immunoprecipitation-chip, cellular response to heat
- HSP82 (YPL240C), Hsp90 family chaperone HSP82: chromatin immunoprecipitation-chip, cellular response to heat
- DIP5 (YPL265W), dicarboxylic amino acid permease: chromatin immunoprecipitation-chip, cellular response to heat
- SUT2 (YPR009W), Sut2p: chromatin immunoprecipitation-chip, cellular response to heat
- YPR015C, uncharacterized protein: chromatin immunoprecipitation-chip, cellular response to heat
- CUR1 (YPR158W), Cur1p: chromatin immunoprecipitation-chip, cellular response to heat

Regulator: NCB2
Regulator gene: YDR397C, negative cofactor 2 transcription regulator complex subunit NCB2
